Cell‐intrinsic pathway of apoptosis
Control of cell death and mitochondrial fission by ERK1/2 MAP kinase signalling. Simon J. Cook, et al. FEBS J. 2017 Dec;284(24):4177-4195. PMC6193418, F1

Overview of the cell‐intrinsic pathway of apoptosis. The cell‐intrinsic or mitochondrial pathway of apoptosis is regulated by the BCL2 protein family. Prosurvival proteins represented here by BCL2 (but also including BCL‐W, BCL‐XL, MCL1 and A1) bind to and inhibit the proapoptotic effector proteins BAX and BAK. BH3‐only proteins (BOPs), represented here by BIM, are upregulated or activated in response to various stresses (growth factor withdrawal, DNA damage, etc). All BOPs can bind to and inhibit a subset of the prosurvival proteins, thereby releasing BAX and BAK to undergo further activation steps including oligomerisation in the outer mitochondrial membrane; this results in mitochondrial outer membrane permeabilisation (MOMP) and release of cytochrome c from the intermembrane space. Cytochrome c binds to APAF1 inducing conformational changes that result in the assembly of the heptameric apoptosome, which serves as a platform for activation of the initiator caspase, caspase‐9. Caspase‐9 then cleaves effector caspases such as caspase‐3 and caspase‐7, which in turn cleave a large number of proteins within the cell to drive apoptosis. Note that some BOPs (‘activators’, such as BIM and BID), may also bind directly to BAX/BAK to promote their activation. Other BOPs (such as BAD or BIK) are not strong activators of BAX/BAK but can liberate activator BOPs from prosurvival protein‐mediated repression. See text for details.

Automatic matches of the figure's words to Homo sapiens gene names (unchecked): BCL2, BAX, APAF1
